MNXR148934: S-Adenosyl-L-methionine:[myelin-basic-protein]-arginine Nw-methyltransferase

Reaction: S-adenosyl-L-homocysteine (MNXM1102167) + H(+) (MNXM1) + [Myelin basic protein]-N(omega)-methylarginine (MNXM727832) = S-adenosyl-L-methionine (MNXM1363767) + [Myelin basic protein]-arginine (MNXM741517)
Mass and charge balanced.
Compounds:
- S-adenosyl-L-homocysteine (MNXM1102167; chebi:57856), C14H20N6O5S, charge 0, SMILES NC1=NC=NC2=C1N=CN2[C@@H]1O[C@H](CSCC[C@H]([NH3+])C(=O)[O-])[C@@H](O)[C@H]1O
- H(+) (MNXM1; mnx:PROTON), H, charge 1, SMILES [H+]
- [Myelin basic protein]-N(omega)-methylarginine (MNXM727832; seedM:cpd12700), C8H16N5O2*2, charge 1, SMILES [*]NC(=O)[C@H](CCCNC(=[NH2+])NC)NC([*])=O
- S-adenosyl-L-methionine (MNXM1363767; chebi:59789), C15H23N6O5S, charge 1, SMILES C[S+](CC[C@H]([NH3+])C(=O)[O-])C[C@H]1O[C@@H](N2C=NC3=C2N=CN=C3N)[C@H](O)[C@@H]1O
- [Myelin basic protein]-arginine (MNXM741517; seedM:cpd12677), C7H14N5O2*2, charge 1, SMILES [*]NC(=O)[C@H](CCCNC(N)=[NH2+])NC([*])=O
EC numbers: 2.1.1.126 (Transferred entry: 2.1.1.319, 2.1.1.320, 2.1.1.321 and 2.1.1.322)

The same reaction in each source database:
- ModelSEED rxn06771 (S-Adenosyl-L-methionine:[myelin-basic-protein]-arginine Nw-methyltransferase; Nw-methyltransferase; R04719; S-Adenosyl-L-methionine:[myelin-basic-protein]-arginine): S-Adenosyl-L-methionine + [Myelin basic protein]-arginine = S-Adenosyl-homocysteine + H+ + [Myelin basic protein]-N(omega)-methylarginine
